A compound

[Properties]
  Formula: C20H26O7
  Exact mass: 378.1679
  Mol weight: 378.42

[Classification]
  Phytochemical compounds > Terpenoids > Triterpenoids (C30) > Dammarenes

Name of this compound: Chaparrinone
KEGG compound C08757

[Cross-references]
  CAS: 22611-34-3
  PubChem: 10950
  ChEBI: 3578
  KNApSAcK: C00003707
  J-GLOBAL: J34.227K
